Functional networks in mucinous type epithelial ovarian cancer
Distinct methylation profile of mucinous ovarian carcinoma reveals susceptibility to proteasome inhibitors. Phui‐Ly Liew, et al. Int J Cancer. 2018 Jul 15;143(2):355-367. PMC6001480, Figure 3

Functional networks of differentially methylated genes in mucinous type epithelial ovarian cancer (MuOC). (a) Genetic interactions network of MuOC pathogenesis. The functional network constructed by the gene coexpression between the differential methylated genes (DMGs) and interactors. (b) The first subnetwork included a low DMGs (nuclear receptor coactivator 2, NCoA‐2) and its' interactors, which related to the thyroid hormone signaling pathway. (c) The second and largest subnetwork comprised the predominant proteasome subunit beta (PSMB)‐type family module, including PSMB 8, PSMB 2, PSMB 9 and PSMB 10. The proteasome module and interactors were related to both antigen presentation of exogenous antigen via major histocompatibility complex (MHC) class I and to the noncanonical nuclear factor kappa‐light‐chain‐enhancer of activated B cells (NIK/NF‐κB) signaling pathway. (d) The third subnetwork included three DMGs (CACYBP, HIST1H4I and LMO3) and their interactors were related to histone H2A acetylation, positive regulation of chromosome and spliceosome complex assembly. The r value was calculated as a Pearson correlation coefficient of the transcriptomics data (GSE6008) with p < 0.05.

Possible Homo sapiens genes, matched automatically to the figure's text: PPL, KAZN, MED23, SNW1, NCOA2, MAPT, MAGEA10, THRB, EIF4G1, PSMB10, PSMB8, PSMB9, PSMB2, LMO3, HNRNPM, CUL3, RPAP3, CACYBP, STK3, ELAVL1
